2,6-dimethylnaphthalene
Mus musculus, Comparative Toxicogenomics Database, MeSH C028519

Interactions in context:
- 2,6-dimethylnaphthalene binds to and results in increased activity of AHR protein (PMID 27633901)
